# Benign familial neonatal seizure
KEGG disease H00806
Category: Nervous system disease

Benign familial neonatal seizure (BFNS) is a benign epilepsy syndromes with autosomal dominant inheritance. They are a group of epilepsies which have a primary genetic background, usually no structural brain abnormalities and most of them have a benign course without additional neurological symptoms. BFNS are caused by loss-of-function mutations in the two genes KCNQ2 and KCNQ3 encoding the voltage-gated K+ channels.

[Genes]
  (BFNS1) KCNQ2 (potassium voltage-gated channel subfamily Q member 2)
  (BFNS2) KCNQ3 (potassium voltage-gated channel subfamily Q member 3)

[Pathways]
  Cholinergic synapse (hsa04725)

[Classification]
  Human diseases in ICD-11 classification > 08 Diseases of the nervous system > Epilepsy or seizures > 8A61  Genetic or presumed genetic syndromes primarily expressed as epilepsy

[Cross-references]
  ICD-11: 8A61.10
  MeSH: D020936
  OMIM: 121200 121201

[References]
  Berg AT et al. Revised terminology and concepts for organization of seizures and epilepsies: report of the ILAE Commission on Classification and Terminology, 2005-2009. Epilepsia 51:676-85 (2010) PMID:20196795 [name]
  Mulley JC et al. Proposed genetic classification of the "benign" familial neonatal and infantile epilepsies. Epilepsia 52:649-50 (2011) PMID:21395569 [description, gene]
  Liao Y et al. Molecular correlates of age-dependent seizures in an inherited neonatal-infantile epilepsy. Brain 133:1403-14 (2010) PMID:20371507 [description, gene]
  Dedek K et al. Myokymia and neonatal epilepsy caused by a mutation in the voltage sensor of the KCNQ2 K+ channel. Proc Natl Acad Sci U S A 98:12272-7 (2001) doi:10.1073/pnas.211431298
